Organism: Pseudomonas aeruginosa PAO1
General function: RNA modification
Specific function: Catalyzes the methylthiolation of the residue Asp-89 of ribosomal protein S12.

Metabolites:
5'-Deoxyadenosine; L-Methionine; S-Adenosylhomocysteine; S-Adenosylmethionine

Gene Ontology:
Function: 4 iron, 4 sulfur cluster binding; aspartic acid methylthiotransferase activity; cytoplasm; iron ion binding; peptidyl-L-beta-methylthioaspartic acid biosynthetic process from peptidyl-aspartic acid; RNA modification

Protein: Ribosomal protein S12 methylthiotransferase RimO (rimO, PA0916)